1,2,3,6,7,8-hexachlorodibenzodioxin
Rattus norvegicus, Comparative Toxicogenomics Database, MeSH C046838

1,2,3,6,7,8-hexachlorodibenzodioxin results in increased expression of mRNA:
- Cyp1a1, Cyp1b1 (PMID 25654323)

1,2,3,6,7,8-hexachlorodibenzodioxin results in increased activity of protein:
- Ahr (PMID 25654323)

1,2,3,6,7,8-hexachlorodibenzodioxin results in increased expression of protein:
- Cyp1a1 (PMID 25654323)
